4beta-hydroxymethyl-4alpha-methylzymosterol (cpd38435) in ModelSEED biochemistry

formula C29H48O2, charge 0; SMILES CC(C)=CCC[C@@H](C)[C@H]1CC[C@H]2C3=C(CC[C@]12C)[C@@]1(C)CC[C@H](O)[C@](C)(CO)[C@@H]1CC3; InChIKey LEUVIESGHNFBEK-FSDUGWFMSA-N

Synonyms: 4beta-(hydroxymethyl)-4alpha-methyl-5alpha-cholesta-8,24-dien-3beta-ol; 4beta-hydroxymethyl-4alpha-methyl-5alpha-cholesta-8,24-dien-3beta-ol

MetaCyc CPD-21728; ChEBI 143572

Formed in:
- NADH + O2 + H+ + 14-Demethyllanosterol => H2O + NAD + 4beta-hydroxymethyl-4alpha-methylzymosterol (rxn54792)
Consumed in:
- NADH + O2 + H+ + 4beta-hydroxymethyl-4alpha-methylzymosterol => 2 H2O + NAD + 4beta-formylmethyl-4alpha-methyl-5alpha-cholesta-8,24-dien-3beta-ol (rxn54793)